MNXR143271: Phosphatidylethanolamine N methyltransferase (yeast specific)

Reaction: 100 S-adenosyl-L-homocysteine + Phosphatidyl N methylethanolamine (yeast specific) = 100 S-adenosyl-L-methionine + Phosphatidylethanolamine (yeast specific)
Not balanced or not checked.

The same reaction in each source database:
- BiGG PETOHM_SC (Phosphatidylethanolamine N methyltransferase (yeast specific)): S-Adenosyl-L-homocysteine + H+ + 0.01 Phosphatidyl N methylethanolamine  yeast specific C3840H7444N100O800P100 = S-Adenosyl-L-methionine + 0.01 Phosphatidylethanolamine  yeast specific C3740H7244N100O800P100
